creatinine degradation III (MetaCyc pathway)

3 reactions in ModelSEED biochemistry, ordered through shared intermediates.

1. H2O + 2 H+ + Creatinine => Acetate + Methylguanidine
  RXN-7261.c, rxn24276
2. H2O + Methylguanidine => Urea + Methanamine
  Methylguanidine amidinohydrolase, rxn01162; EC 3.5.3.16
3. H2O + Creatinine + Donor-H2 <=> Acetate + Methylguanidine + Acceptor
  unnamed reaction, rxn47347

Classes: Creatinine Degradation; Amine and Polyamine Degradation; Degradation/Utilization/Assimilation